# 3,4-dihydroxybenzoate---[aryl-carrier protein] ligase
KEGG ortholog K24110
Symbol: asbC
EC: 6.2.1.62

Reactions catalysed:
ATP + 3,4-Dihydroxybenzoate <=> Diphosphate + (3,4-Dihydroxybenzoyl)adenylate (R12576)
(3,4-Dihydroxybenzoyl)adenylate + Aryl-carrier protein <=> AMP + 3,4-Dihydroxybenzoyl-[aryl-carrier protein] (R12577)

Pathways:
Biosynthesis of various siderophores (map00975)
Metabolic pathways (map01100)
Biosynthesis of secondary metabolites (map01110)

Modules:
Petrobactin biosynthesis, spermidine => petrobactin (M01060)

Functional classification:
KEGG Orthology (KO) > Brite Hierarchies > Protein families: metabolism > Polyketide biosynthesis proteins
Enzymes > 6. Ligases > 6.2  Forming carbon-sulfur bonds > 6.2.1  Acid-thiol ligases > 6.2.1.62  3,4-dihydroxybenzoate---[aryl-carrier protein] ligase
Polyketide biosynthesis proteins > Nonribosomal peptide synthetase (NRPS) > Nonlinear NRPS > Petrobacin synthetase

Cross-references:
COG: COG0318

References:
Pfleger BF et al. Characterization and analysis of early enzymes for petrobactin biosynthesis in Bacillus anthracis. Biochemistry 46:4147-57 (2007) PMID:17346033
